NEUROD2: pathway-derived functional interactions
Reactome functional interaction network. Organism: Homo sapiens.

NEUROD2 is acted on by [expression control] CTBP2.